Disease: FTLD
Organism: Homo sapiens
Source: PhosphoSitePlus disease-associated sites

Proteins with increased modification (3):
- GFAP (glial fibrillary acidic protein): S13-p increased; PMID 20886841
- MAPT (microtubule associated protein tau): T181-p increased (increased in early-onset Alzheimer disease patients, as compared to  frontotemporal lobar degeneration or normal control patients. AD was highest, and FTLD higher than normal controls.); PMID 15136685
- TARDBP (TAR DNA binding protein): S410-p increased; S409-p increased; S409-p increased (phosphorylated and degraded TDP-43 has been found in brains of FTLD and ALS patients); S410-p increased (phosphorylated and degraded TDP-43 has been found in brains of FTLD and ALS patients); S404-p increased; S379-p increased; S403-p increased; PMID 18656473, 19235466, 18546284, 19125255

Proteins with decreased modification (1):
- MAP1A (microtubule associated protein 1A): S612-p decreased; PMID 20886841
